Module: UDP-MurNAc biosynthesis, Fru-6P => UDP-MurNAc
KEGG module M00995
Class: Pathway modules > Glycan metabolism > Nucleotide sugar biosynthesis

[Reaction steps]
(1) D-Fructose 6-phosphate => D-Glucosamine 6-phosphate. L-Glutamine + D-Fructose 6-phosphate <=> L-Glutamate + D-Glucosamine 6-phosphate (R00768, EC 2.6.1.16); catalysed by glutamine---fructose-6-phosphate transaminase (isomerizing) (glmS, GFPT, K00820). Genes: human GFPT1, GFPT2; budding yeast GFA1, YMR084W; Arabidopsis GFAT; E. coli glmS.
(2) D-Glucosamine 6-phosphate => alpha-D-Glucosamine 1-phosphate. alpha-D-Glucosamine 1-phosphate <=> D-Glucosamine 6-phosphate (R02060, EC 5.4.2.10); catalysed by phosphoglucosamine mutase (glmM, K03431). Genes: E. coli glmM.
(3) alpha-D-Glucosamine 1-phosphate => N-Acetyl-alpha-D-glucosamine 1-phosphate. Acetyl-CoA + alpha-D-Glucosamine 1-phosphate <=> CoA + N-Acetyl-alpha-D-glucosamine 1-phosphate (R05332, EC 2.3.1.157); catalysed by bifunctional UDP-N-acetylglucosamine pyrophosphorylase / glucosamine-1-phosphate N-acetyltransferase (glmU, K04042). Genes: E. coli glmU.
(4) N-Acetyl-alpha-D-glucosamine 1-phosphate => UDP-N-acetyl-alpha-D-glucosamine. UTP + N-Acetyl-alpha-D-glucosamine 1-phosphate <=> Diphosphate + UDP-N-acetyl-alpha-D-glucosamine (R00416, EC 2.7.7.23); catalysed by bifunctional UDP-N-acetylglucosamine pyrophosphorylase / glucosamine-1-phosphate N-acetyltransferase (glmU, K04042). Genes: E. coli glmU.
(5) UDP-N-acetyl-alpha-D-glucosamine => UDP-N-acetyl-3-(1-carboxyvinyl)-D-glucosamine. Phosphoenolpyruvate + UDP-N-acetyl-alpha-D-glucosamine <=> UDP-N-acetyl-3-(1-carboxyvinyl)-D-glucosamine + Orthophosphate (R00660, EC 2.5.1.7); catalysed by UDP-N-acetylglucosamine 1-carboxyvinyltransferase (murA, K00790). Genes: E. coli murA.
(6) UDP-N-acetyl-3-(1-carboxyvinyl)-D-glucosamine => UDP-N-acetylmuramate. UDP-N-acetylmuramate + NAD+ <=> UDP-N-acetyl-3-(1-carboxyvinyl)-D-glucosamine + NADH + H+ (R03191, EC 1.3.1.98); catalysed by UDP-N-acetylmuramate dehydrogenase (murB, K00075). Genes: E. coli murB. Alternatively: UDP-N-acetylmuramate + NADP+ <=> UDP-N-acetyl-3-(1-carboxyvinyl)-D-glucosamine + NADPH + H+ (R03192, EC 1.3.1.98); catalysed by UDP-N-acetylmuramate dehydrogenase (murB, K00075). Genes: E. coli murB.

[Required orthologs, block by block]
(1) glutamine---fructose-6-phosphate transaminase (isomerizing) (glmS, GFPT, K00820)
(2) phosphoglucosamine mutase (glmM, K03431)
(3) bifunctional UDP-N-acetylglucosamine pyrophosphorylase / glucosamine-1-phosphate N-acetyltransferase (glmU, K04042)
(4) UDP-N-acetylglucosamine 1-carboxyvinyltransferase (murA, K00790)
(5) UDP-N-acetylmuramate dehydrogenase (murB, K00075)

[Logical definition]
K00820 K03431 K04042 K00790 K00075

[Organisms with the complete set]
- 7789 genomes: Bacteria 7701, Other 88
- Including Escherichia coli K-12 MG1655, Bacillus subtilis subsp. subtilis 168

[Pathways]
- Amino sugar and nucleotide sugar metabolism (map00520)
- Metabolic pathways (map01100)
- Biosynthesis of nucleotide sugars (map01250)

[References]
- Borisova M et al. The N-Acetylmuramic Acid 6-Phosphate Phosphatase MupP Completes the Pseudomonas Peptidoglycan Recycling Pathway Leading to Intrinsic Fosfomycin Resistance. MBio 8:e00092-17 (2017) doi:10.1128/mBio.00092-17
